SEED subsystem: Cyanobacterial Circadian Clock

Circadian (daily) rhythms are ubiquitous regulatory functions, found in organisms from bacteria to mammals, that control various biological activities including behavior, metabolism, and gene expression. Circadian clock systems can be found in evolutionarily diverse eukaryotes, including insects, plants, fungi and mammals, and have been demonstrated in a single prokaryotic group, the cyanobacteria (see Ref #1 and #2). In general, proteins from different circadian clock systems have little sequence similarity.

Circadian clock function can be modeled as having three common constituents: input pathways, a central oscillator, and output pathways (for the review, see Ref #2 and Diagram). Light and temperature are the environmental stimuli recognized most commonly to act through input pathways to synchronize the phase of the circadian rhythm with environmental cycles. The central oscillator generates and sustains an oscillation that has an approximately 24-h period. The endogenous circadian oscillation is coupled to clock-controlled processes through output pathways.

=============Variant codes:================

(1) - organisms where KaiA is not found ( as in all Prochlorococcus marinus subsp.);

(2) - organisms where the major timekeeping complex ( KaiA, KaiB and KaiC ) is complete, but some of Input pathways proteins is absent ( as in Synechocystis sp. PCC 6803);

(3) - organisms with the complete set of Circadian clock ( as in Nostoc punctiforme);

(-1) - organisms without any known Circadian clock core components ( as in Gloeobacter violaceus PCC 7421);

Input pathways - proteins CikA, Pex and LdpA - set the clock to local time each day:
The only component known to be involved in an input pathway for resetting the clock is the histidine protein kinase CikA, which belongs to the bacteriophytochrome family of proteins (see Ref #4 and #5).
CikA (754 aa) is a typical histidine protein kinase that carries the expected motifs for this class of proteins. However, other signatures in the protein are somewhat atypical. Upstream of the kinase domain is a GAF motif, similar to the bilin-binding domains of the bacteriophytochrome class of photoreceptors. However, CikA lacks the Cys and His residues that provide covalent linkage to the chromophore, and CikA purified from the cyanobacterium does not carry a covalently attached bilin. CikA will bind phytochromobilin and phycocyanobilin in vitro, but the adduct is not photoactive. The domain appears to be regulatory because its removal strongly suppresses in vitro autophosphorylation activity of the kinase. Kinase activity is stimulated by elimination of a receiver-like domain near the amino terminus. This domain is likely to be an example of a pseudo-receiver.
In addition to the CikA histidine protein kinase LdpA (an FeS protein) and Pex (period extender) are thought to be input elements.
Pex may be a modifier of the circadian clock, while at the same time its expression is controlled by the circadian clock and therefore by clock gene cluster kaiABC. Disruption of pex gene shortens the circadian period and overexpression lengthens the period. An extra copy of the pex gene extends the circadian period by about 2 h (Ref. #6). No pex homolog was found in the whole genome of the cyanobacterium Synechocystis sp. strain PCC 6803.
Resently, the sulfur protein LdpA was identified as a new component of an input pathway to the cyanobacterial clock ( Ref. #7). LdpA protein carries iron-sulfur cluster-binding motifs. Disruption of ldpA significantly attenuated the ability of S. elongatus to modulate the FRP under different light intensities. It is suggested that the circadian clock is modulated by the redox state in cyanobacteria, acting at least in part through the iron.

The major timekeeping complex - KaiA, KaiB and KaiC - circadian oscillator:
All three Kai proteins interact homotypically and heterotypically with each of the other two (see Ref. #8). During the course of a light/dark cycle (and also in continuous light after entrainment by such a cycle), the Kai proteins are found in complexes of various sizes. The KaiC hexamer is prevalent at many times, but in the late night all three Kai proteins and SasA are in a high molecular weight complex, presumably together. Over such a time course the abundance of KaiC and its phosphorylation state oscillates. KaiB abundance oscillates in a pattern similar to KaiC, but KaiA fluctuations are damped in amplitude relative to the other two proteins.
. Disruption of any individual kai gene abolishes circadian rhythms, suggesting that these genes are central to the timing mechanism . None of the Kai proteins (KaiA, KaiB, or KaiC) shares sequence similarity with any eukaryotic clock protein. The kai genes are ubiquitous among cyanobacteria, with probable kaiC sequence identified in forty phylogenetically diverse species. kaiA is the most sequence-diversified of the kai genes, as only four are identifiable via sequence comparisons. Curiously, the Synechocystis sp. strain PCC 6803 genome, which contains multiple kaiB and kaiC genes, has only one kaiA gene. Apparent homologues of kaiB and kaiC are found among noncyanobacterial eubacteria and the archaea. However, the kaiA gene appears confined within the cyanobacteria, which are the only prokaryotes with demonstrated circadian rhythms.

Output pathways – SasA, CPM and PSF - relay temporal information to downstream genes.
SasA, a clock-associated histidine kinase, is necessary for robustness of the circadian rhythm of gene expression and implicated in clock output. The N-terminal domain of SasA (N-SasA) interacts directly with KaiC and likely functions as the sensory domain controlling the SasA histidine kinase activity. N-SasA and KaiB share significant sequence similarity and, thus, it has been proposed that they would be structurally similar and may even compete for KaiC binding. The simplest hypothesis is that SasA physically interacts with the oscillator and relays temporal information to downstream genes (Ref. #9).
CPM (circadian phase modifier) is involved in an output pathway of the circadian clock. Mutation of cpmA altered the phasing of the circadian rhythm for a subset of genes. It is surprising that the cpmA mutation dramatically changed the phase of the kaiA expression rhythm but had a very minor effect on the phase of the kaiB expression rhythm (Ref. #10).
PSF (group 2 RNA polymerase sigma factors). Inactivation of any of the four known group 2 sigma factor genes (rpoD2, rpoD3, rpoD4, and sigC), singly or pairwise, affects circadian properties of a subset of reporter genes, suggesting that the combinatorial action of sigma factors contributes to wild-type circadian rhythmicity (Ref. #11).

=============References========================

1. V. Dvornyk, O. Vinogradova and E. Nevo, Origin and evolution of circadian clock genes in prokaryotes, Proc. Natl Acad. Sci. USA 100 (2003), pp. 2495–2500. PMID: 12604787

2. Lorne J, Scheffer J, Lee A, Painter M, Miao VP. Genes controlling circadian rhythm are widely distributed in cyanobacteria. FEMS Microbiol Lett. 2000 Aug 15;189(2):129-33.

3. Golden SS. Timekeeping in bacteria: the cyanobacterial circadian clock. Curr Opin Microbiol. 2003 Dec;6(6):535-40. Review.

4. Mutsuda M, Michel KP, Zhang X, Montgomery BL, Golden SS. Biochemical properties of CikA, an unusual phytochrome-like histidine protein kinase that resets the circadian clock in Synechococcus elongatus PCC 7942. J Biol Chem. 2003 May 23;278(21):19102-10.

5. Schmitz, O., M. Katayama, S. B. Williams, T. Kondo, and S. S. Golden. CikA, a bacteriophytochrome that resets the cyanobacterial circadian clock. Science. 2000, 289:765-768.

6. Kutsuna, S., T. Kondo, S. Aoki, and M. Ishiura. A period-extender gene, pex, that extends the period of the circadian clock in the cyanobacterium Synechococcus sp. strain PCC 7942. J. Bacteriol., (1998), 180:2167-2174.

7. Katayama, M., T. Kondo, J. Xiong, and S. S. Golden. IdpA encodes an iron-sulfur protein involved in light-dependent modulation of the circadian period in the cyanobacterium Synechococcus elongatus PCC 7942. J. Bacteriol. (2003), 185:1415-1422.

8. H. Kageyama, T. Kondo and H. Iwasaki, Circadian formation of clock protein complexes by KaiA, KaiB, KaiC and SasA in cyanobacteria. J. Biol. Chem. 278 (2003), pp. 2388–2395

9.V. Dvornyk, H.-W. Deng, and E. Nevo. Structure and Molecular Phylogeny of sasA Genes in Cyanobacteria: Insights into Evolution of the Prokaryotic Circadian System
Mol. Biol. Evol. (2004); 21(8): 1468 - 1476.

10. Katayama, M., N. F. Tsinoremas, T. Kondo, and S. S. Golden. cpmA, a gene involved in an output pathway of the cyanobacterial circadian system. J. Bacteriol. (1999) 181:3516-3524.

11. Nair U, Ditty JL, Min H, Golden SS. Roles for sigma factors in global circadian regulation of the cyanobacterial genome. J Bacteriol. 2002 Jul;184(13):3530-8.

12. Johnson CH. Bacterial circadian programs.Cold Spring Harb Symp Quant Biol. 2007;72:395-404. Review.PMID: 18419297

13. Dvornyk V, Knudsen B. Functional divergence of the circadian clock proteins in prokaryotes.
Genetica. 2005 Jul;124(2-3):247-54. PMID: 16134337

Literature:
Bacterial circadian programs. Johnson CH Cold Spring Harbor symposia on quantitative biology 2007, PMID 18419297
Functional divergence of the circadian clock proteins in prokaryotes. Dvornyk V Genetica 2005 Jul, PMID 16134337
Origin and evolution of circadian clock genes in prokaryotes. Dvornyk V Proceedings of the National Academy of Sciences of the United States of America 2003 Mar 4, PMID 12604787